# ArgR - Lactobacillaceae

Organism: Lactobacillaceae
Source: RegPrecise 3
Regulator type: Transcription factor
Regulation mode: repressor, activator
Genomes: Leuconostoc mesenteroides subsp. mesenteroides ATCC 8293 (9 genes); Lactobacillus plantarum WCFS1 (11 genes); Pediococcus pentosaceus ATCC 25745 (2 genes); Lactobacillus sakei subsp. sakei 23K (2 genes); Lactobacillus casei ATCC 334 (5 genes); Lactobacillus fermentum IFO 3956 (9 genes); Lactobacillus salivarius subsp. salivarius UCC118 (4 genes); Lactobacillus brevis ATCC 367 (2 genes); Lactobacillus reuteri JCM 1112 (6 genes); Lactobacillus rhamnosus GG (5 genes)
Most common sites: AATGAGTATATATTCAAT, GATGCATATAAATTATAA, TTTGCATATTTATTGTAT, ATTGCATATTTAATCAAA, ATTGTATAAAAATTCAAA, CTTGCATAAATAATCATA

Regulated gene orthologs, most conserved first:
- artM (Arginine ABC transporter, ATP-binding protein): 10 of 10 genomes (LEUM_0629, lp_2110, PEPE_1136, LSA1056, LSEI_1345, LAF_0624, LSL_1540, LVIS_1201, LAR_0697, LGG_01357)
- artPQ (Arginine ABC transporter, substrate-binding and permease protein): 8 of 10 genomes (lp_2111, PEPE_1137, LSA1057, LSEI_1344, LSL_1541, LVIS_1200, LAR_0698, LGG_01356)
- argG (Argininosuccinate synthase (EC 6.3.4.5)): 7 of 10 genomes (LEUM_1459, lp_0775, LSEI_2811, LAF_1625, LSL_0306, LAR_0702, LGG_02817)
- argH (Argininosuccinate lyase (EC 4.3.2.1)): 7 of 10 genomes (LEUM_1458, lp_0776, LSEI_2812, LAF_1624, LSL_0305, LAR_0703, LGG_02818)
- argC (N-acetyl-gamma-glutamyl-phosphate reductase (EC 1.2.1.38)): 3 of 10 genomes (LEUM_0060, lp_0528, LAF_0726)
- argJ (Glutamate N-acetyltransferase (EC 2.3.1.35) / N-acetylglutamate synthase (EC 2.3.1.1)): 3 of 10 genomes (LEUM_0059, lp_0529, LAF_0725)
- argB (Acetylglutamate kinase (EC 2.7.2.8)): 3 of 10 genomes (LEUM_0058, lp_0530, LAF_0724)
- argD (Acetylornithine aminotransferase (EC 2.6.1.11)): 3 of 10 genomes (LEUM_0057, lp_0531, LAF_0723)
- artP2 (Arginine ABC transporter, substrate-binding and permease protein): 3 of 10 genomes (LEUM_0655, LSEI_2810, LGG_02816)
- carA (Carbamoyl-phosphate synthase, small chain (EC 6.3.5.5)): 3 of 10 genomes (lp_0527, LAF_0727, LAR_0081)
- carB (Carbamoyl-phosphate synthase, large chain (EC 6.3.5.5)): 3 of 10 genomes (lp_0526, LAF_0728, LAR_0080)
- argF (Ornithine carbamoyltransferase (EC 2.1.3.3)): 2 of 10 genomes (LEUM_1457, lp_0532)

Biological process: Arginine degradation; Arginine biosynthesis
Effector: Arginine
Regulator family: ArgR
